Pathway: spermidine biosynthesis
Organism: Thermotoga neapolitana (strain ATCC 49049 / DSM 4359 / NBRC 107923 / NS-E)

Class: Amine and polyamine biosynthesis

Sub-pathway: spermidine from putrescine
Step 1 of 1: Polyamine aminopropyltransferase, gene speE (CTN_0003), UniProt B9KAY3, EC 2.5.1.16
  S-adenosyl 3-(methylsulfanyl)propylamine + putrescine = S-methyl-5'-thioadenosine + spermidine + H(+) [RHEA:12721]
  Location: Cytoplasm
  Function: Catalyzes the irreversible transfer of a propylamine group from the amino donor S-adenosylmethioninamine (decarboxy-AdoMet) to putrescine (1,4-diaminobutane) to yield spermidine.
  Evidence for the pathway: by sequence model
